Text mining of the figure suggests these Homo sapiens genes: PSMA7, LYST, COL1A1, MMP9, ACAN, SOX9, PLG, STMN1, IL17A, TNF, NFKB1, PRKAR1A, PRKAR1B, PRKAR2A, PRKAR2B, PRKACA, PRKACB, PRKACG, KLKB1, RIPK4, MMP3, MMP13, ADAMTS4, ADAMTS3, NOS2, ISYNA1

Caption: Bionic bearing-inspired lubricating microspheres characterized by immunomodulatory for osteoarthritis treatment. (A) Synthesis of M1-targeted liposomes and highly adhesive lubricating hydrogel microspheres. (B) Application of composite hydrogel microspheres in OA. (C) Mechanism of composite hydrogel microspheres to ameliorate chondrocyte dysfunction through downregulation of inflammatory and PI3K/AKT signaling pathways and inhibit M1-mediated inflammation. Ultraviolet: UV
Paper: Bionic bearing-inspired lubricating microspheres with Immunomodulatory effects for osteoarthritis therapy. Xu He, et al. J Nanobiotechnology. 2025;23(NA). PMC12180219, S1
Pathway figure: Bionic bearing-inspired lubricating microspheres characterized by immunomodulatory for osteoarthritis treatment
